Organism: Homo sapiens

Receptors in cell-cell communication lists:
1. AR (Androgen receptor): listed by MetaLinksDB; metabolite binding; score 958

Ligand: Tetrahydrogestrinone